Reaction: 2 Outer Membrane Cytochrome c reduced (high potential) (MNXM146424) + uranium(6+) (MNXM147619) = 2 Outer Membrane Cytochrome c type oxidized (high potential) (MNXM146425) + uranium(4+) (MNXM147618)
Not balanced or not checked.

The same reaction in each source database:
- BiGG: 2 Outer Membrane Cytochrome c type oxidized (high potential) + Uranium(IV) = 2 Outer Membrane Cytochrome c reduced (high potential) + Uranium(VI)

Names: U(VI) reductase

Source identifiers: BiGG URCYT
MetaNetX MNXR105151
